Caption: Schematic representation of metabolic changes in significantly affected pathways in osteoblasts at different time points after ACLT. Dotted arrows indicate multi-step reactions, whereas solid arrows represent single-step reactions. Changes in metabolite concentrations are color coded: red indicates an increase, blue indicates a decrease, and gray indicates no significant change. The schematic highlights key pathways, including glutathione metabolism; alanine, aspartate, and glutamate metabolism; glycine, serine, and threonine metabolism; taurine and hypotaurine metabolism; and phenylalanine, tyrosine, and tryptophan biosynthesis, illustrating the complex metabolic network affected by ACL injury and OA progression
Paper: Metabolomic Profiling of Osteoblasts in Rat Subchondral Bone Following Anterior Cruciate Ligament Injury. Xu Qiu, et al. Molecules. 2025 Jun;30(11). PMC12156015, F8
Pathway figure: Metabolic changes in significantly affected pathways in osteoblasts at different time points after ACLT
